SynGO synapse annotation of Nxph1
GO-CAM causal activity model. Organism: Mus musculus.
Rationale: Figure 1, 3: "deletion of Nxph1 causes a remarkably specific impairment of intrinsic GABAergic NRT synapses that is undetectable at the VB projection from the same neurons or at inhibitory synapses in brain regions with only low endogenous Nxph1 expression." Figure 6: "Presence of Nxph1 impairs synaptic short-term plasticity at excitatory terminals" Author summary: "Here, we show that deletion of Nxph1 impairs GABAB-receptor (GABABR)-dependent short-term depression of inhibitory synapses in the nucleus reticularis thalami (NRT). In support, transgenic overexpression of Nxph1 at excitatory contacts in the neocortex demonstrates the ability to alter the molecular composition of synapses because functional GABAA and GABAB receptors become enriched and cause an impaired short-term facilitation.". Experimental description: M&M: "Electrophysiological Experiments. WT, Nxph1-GFPtg/-, and Nxph1 KO mice [postnatal days 14-21(P14-P21)] were used for patch-clamp recordings."

Annotated activities:
1. activity of Nxph1 [knockout, over expression analysis, patch-clamp recording: PMID 24639499]
   part of: modulation of chemical synaptic transmission (occurs in GABA-ergic synapse (part of dorsal plus ventral thalamus)) [PMID 24639499]
2. activity of Nxph1 [knockout, over expression analysis, patch-clamp recording: PMID 24639499]
   part of: modulation of chemical synaptic transmission (occurs in glutamatergic synapse (part of cerebral cortex)) [PMID 24639499]

Gene products: Nxph1